Pathway: trans-cinnamate biosynthesis
Organism: Rubus idaeus (Raspberry)

Class: Phenylpropanoid metabolism

Sub-pathway: trans-cinnamate from L-phenylalanine
Step 1 of 1: Phenylalanine ammonia-lyase 1, gene PAL1, UniProt Q9M568, EC 4.3.1.24
  L-phenylalanine = (E)-cinnamate + NH4(+) [RHEA:21384]
  Location: Cytoplasm
  Evidence for the pathway: curator inference
